Compound: 1-Phenyl-5-mercaptotetrazole
KEGG compound C15415
Also called: 1-Phenyltetrazole-5-thiol

Properties
  Formula: C7H6N4S
  Exact mass: 178.0313
  Mol weight: 178.2143

Cross-references
  CAS: 86-93-1
  PubChem: 17396412
  ChEBI: 79916
  NIKKAJI: J39.092E
